Endogenous steroid hormone pathway; formation of endogenous estrogen from sex hormone substrates dehydroepiandrosterone (DHEA), andostenediol (A5), androstenedione (A4) and testosterone (T)
Current strategies for quantification of estrogens in clinical research. Nina Denver, et al. J Steroid Biochem Mol Biol. 2019 Sep;192:105373. PMC6726893, F1

Endogenous steroid hormone pathway; formation of endogenous estrogen from sex hormone substrates dehydroepiandrosterone (DHEA), andostenediol (A5), androstenedione (A4) and testosterone (T). Oxidative metabolism of estrone (E1) and estradiol (E2) at C2, C4 and C16 positions by cytochrome P450 enzymes leads to the generation of hydroxyestrogen metabolites (2OHE, 4OHE & 16OHE). The 2OHE and 4OHE metabolites are rapidly converted to the methoxyestrogens by catechol-O-methyltransferases (COMT). E1 and E2 metabolites are maintained in equilibrium through the actions of 17β-hydroxysteroid dehydrogenase 1 & 2 enzymes. Dysregulation in the balance of these metabolic pathways can be both protective and non-protective, examples being in pathophysiology of pulmonary arterial hypertension and cancer.
